enabled by SNC2 Scer
GO-CAM causal activity model. Organism: Saccharomyces cerevisiae S288C.
Gene products: SNC2

Other statements:
- SNC2 (located in trans-Golgi network) [direct assay: PMID 36125415]